Organism: Escherichia coli K-12 MG1655
Source: RegulonDB 14.5
Location: 1272119-1273202, forward strand
Promoter sequences: the transcription start is the capital letter

Genes in order:
1. chaB (b1217): putative cation transport regulator ChaB
2. chaC (b1218): glutathione-specific γ-glutamylcyclotransferase

Transcription units:
- chaC, from promoter chaCp (sigma54), start -85 from chaC, sequence agttaaagctattcgtgcggtgttgccttgcaagtggtccgtggattgcatattgtcccgTtagtggtttcaaaatgagca; activated by Rob. Weak evidence, PMID 11528004, 16862137.
- chaB, chaC; repressed by GlaR. Unrated evidence, PMID 8496184.

Operon: chaBC
